ibrutinib
organism not stated, Comparative Toxicogenomics Database, MeSH C551803

Ibrutinib results in decreased activity of protein:
- BTK (PMID 23617325)
